Caption: Proposed metabolic pathway depicting the importance of Mt-PrsA for the generation of pRpp in M. tuberculosis. R5P is generated via the catabolism of glucose through the pentose phosphate pathway, a process ubiquitous throughout nature. Like all pRpp synthetase enzymes, Mt-PrsA catalyses the transfer of pyrophosphate from ATP to the C1–OH group of R5P forming pRpp and AMP. In a process unique to members belonging to the Corynebacteriaceae, such as M. tuberculosis, pRpp is utilized as the sole metabolic intermediate in the formation of DPA, which is a crucial substrate required for mycobacterial cell wall assembly. DP, decaprenol-1-monophosphate; DPA, decaprenol-1-monophosphoarabinose; DPR, decaprenol-1-monophosphoribose; DPPR, decaprenol-1-monophosphoribose-5-phosphate; DPX, decaprenol-1-monophosphoryl-2-keto-β-erythro-pentofuranose; pRpp, phosphoribosyl-1-pyrophosphate; R5P, ribose -5-phosphate.
Paper: Biochemical characterization of the Mycobacterium tuberculosis phosphoribosyl-1-pyrophosphate synthetase. Luke J Alderwick, et al. Glycobiology. 2011 Apr;21(4):410-425. PMC3055594, F1
Pathway figure: Proposed metabolic pathway depicting the importance of Mt-PrsA for the generation of pRpp in M
